Receptor: CHRNA4+CHRNA6+CHRNB3
Organism: Homo sapiens

Ligands in cell-cell communication lists:
- CHAT (Choline O-acetyltransferase): listed by OmniPath ligrecextra